# 1,6-alpha-D-Glucan
KEGG glycan G10502
Also called: 1,6-alpha-Glucan; Dextran; (Glc)1 (*)2

## Properties
  Composition: (Glc)1 (*)2

## Reactions
  1,6-alpha-D-Glucan(n) + Sucrose <=> 1,6-alpha-D-Glucan(n+1) + D-Fructose (R06066, EC 2.4.1.125, 2.4.1.5)
  1,6-alpha-D-Glucan(m) + 1,4-alpha-D-Glucan(n) <=> 1,6-alpha-D-Glucan(m+1) + 1,4-alpha-D-Glucan(n-1) (R06184, EC 2.4.1.2)

## Comment
  Same as: C00372 D00060 D06539 D06540 D06541

## Cross-references
  GlyTouCan: G69605LY
